5-Methoxybenzimidazole <=> 5-Methoxy-6-methylbenzimidazole
KEGG reaction R12855

## Equation
5-Methoxybenzimidazole <=> 5-Methoxy-6-methylbenzimidazole

## Compounds
* 5-Methoxybenzimidazole (C22450, C8H8N2O)
* 5-Methoxy-6-methylbenzimidazole (C22451, C9H10N2O)

## Substrate-product pairs
* 5-Methoxybenzimidazole / 5-Methoxy-6-methylbenzimidazole (RC00332)

## Pathways
* Porphyrin metabolism (map00860)
* Metabolic pathways (map01100)

## Orthologs
* 5-methoxybenzimidazole methyltransferase (bzaD, K25498)

## Comment
* methyltransferase
* unclear reaction
